purple acid phosphatase (EC 3.1.3.2): catalytic mechanism

Purple acid phosphatases (PAPs) are metalloenzymes found in animals, plants and fungi. They possess a binuclear metal centre to catalyse the hydrolysis of phosphate esters (e.g. of sugars or proteins) and anhydrides (e.g. ATP) under acidic conditions. The distinctive purple colour of these enzymes is due to a metal to ligand charge transfer from a tyrosine phenolate to a chromophoric Fe(III). The cornerstone of the active site of PAP is the presence of two metal ions; Fe(III) is always present in the chromophoric site, while the second site can be occupied by a redox active Fe(II/III) in mammals or a Zn(II) or Mn(II) in plants. Crystal structures of human, pig, rat, and plant PAPs have been determined and show that the amino acid ligands of the metal ions are completely conserved across plant and animal PAPs, but there are some differences in the identities of the residues that line the active site.
Reference protein: Fe(3+)-Zn(2+) purple acid phosphatase,  (P80366) of Phaseolus vulgaris (Kidney bean) (French bean)
Reaction: water (CHEBI:15377) + phosphate monoester dianion (CHEBI:67140) => alcohol (CHEBI:30879) + hydrogenphosphate (CHEBI:43474)

Catalytic residues:
- His352 (His325 in PDB 4kbp chain A, CATH 3.60.21.10): metal ligand
- His322 (His295 in PDB 4kbp chain A, CATH 3.60.21.10): electrostatic stabiliser, hydrogen bond donor
- Asp191 (Asp164 in PDB 4kbp chain A, CATH 3.60.21.10): metal ligand
- His229 (His202 in PDB 4kbp chain A, CATH 3.60.21.10): electrostatic stabiliser, hydrogen bond donor
- His323 (His296 in PDB 4kbp chain A, CATH 3.60.21.10): electrostatic stabiliser, hydrogen bond acceptor, hydrogen bond donor, proton donor
- Asn228 (Asn201 in PDB 4kbp chain A, CATH 3.60.21.10): metal ligand
- Asp162 (Asp135 in PDB 4kbp chain A, CATH 3.60.21.10): metal ligand
- Tyr194 (Tyr167 in PDB 4kbp chain A, CATH 3.60.21.10): metal ligand
- His313 (His286 in PDB 4kbp chain A, CATH 3.60.21.10): metal ligand
- His350 (His323 in PDB 4kbp chain A, CATH 3.60.21.10): metal ligand

Mechanism proposal 1 (rating 3 of 3): On the basis of structural studies with bound phosphate and tungstate (inhibitor), and the observed inversion of the phosphorous configuration during catalysis, an SN2-type mechanism is proposed for PAP. The substrate phosphate is bound to the Me(II) ion via one of the non-esterified oxygen atoms and oriented by His202 and His296 (numbering for kidney bean enzyme) for in-line attack of an Fe(III)-bound hydroxide ion from a position opposite the esterified oxygen. These residues and the metal ions are presumed to stabilise the pentaco-ordinate transition state. Tentatively, His296 may then act as a general acid to protonate the leaving group, followed by the attack of a water molecule on the Fe(III) atom to release the inorganic phosphate.
Step 1. Metal activated water attacks the phosphate in a nucleophilic addition, resulting in a pentavalent transition state, which collapses to release the alcohol group, which gains a proton from His296.
Step 2. The phosphate undergoes a rotation in the active site.
Step 3. Water displaces one of the phosphate coordination bonds.
Step 4. The metal coordinated water is now deprotonated by the leaving phosphate group, regenerating the active site. In the product release step, another water enters the active site, displacing the phosphate product.
Chemical components: native state of enzyme regenerated, bimolecular nucleophilic substitution, decoordination from a metal ion, coordination to a metal ion, overall reactant used, intermediate formation, proton transfer
References: Mechanism of Fe(III) – Zn(II) Purple Acid Phosphatase Based on Crystal Structures (PMID:8683579); Identification of Purple Acid Phosphatase Inhibitors by Fragment-Based Screening: Promising New Leads for Osteoporosis Therapeutics (PMID:22943065); Crystal structure of a purple acid phosphatase containing a dinuclear Fe(III)-Zn(II) active site. (PMID:7770774); A Molecular Description of Acid Phosphatase (PMID:22684363); Binuclear Metallohydrolases: Complex Mechanistic Strategies for a Simple Chemical Reaction (PMID:22698580); Phosphate forms an unusual tripodal complex with the Fe-Mn center of sweet potato purple acid phosphatase (PMID:15625111)
